Bacillus subtilis 168: enzymatic reactions outside pathways, EC 2.1

Source: BsubCyc

Reactions:
- S-methyl-L-methionine + L-homocysteine <=> H+ + 2 L-methionine (EC 2.1.1.10; MMUM-RXN)
   enzyme: homocysteine methylase using (R,S)AdoMet, encoded by ybgG (BSU02410)
- L-homocysteine + S-adenosyl-L-methionine <=> H+ + S-adenosyl-L-homocysteine + L-methionine (EC 2.1.1; HOMOCYSTEINE-S-METHYLTRANSFERASE-RXN)
   enzyme: homocysteine methylase using (R,S)AdoMet, encoded by ybgG (BSU02410)
   enzyme: homocysteine S-methyltransferase, encoded by yitJ (BSU11010)
- a uracil1939 in 23S rRNA + S-adenosyl-L-methionine <=> a 5-methyluracil1939 in 23S rRNA + S-adenosyl-L-homocysteine + H+ (EC 2.1.1.190; RXN-11601)
   enzyme: 23S rRNA m5U1939 methyltransferase, encoded by rlmCD (BSU06730); evidence: experimental, PMID 21824914
- a uracil747 in 23S rRNA + S-adenosyl-L-methionine <=> a 5-methyluracil747 in 23S rRNA + S-adenosyl-L-homocysteine + H+ (EC 2.1.1.189; RXN-11600)
   enzyme: 23S rRNA m5U747 methyltransferase, encoded by rlmCD (BSU06730); evidence: experimental, PMID 21824914
- adenine1518/adenine1519 in 16S rRNA + 4 S-adenosyl-L-methionine <=> N6-dimethyladenine1518/N6-dimethyladenine1519in 16S rRNA + 4 S-adenosyl-L-homocysteine + 4 H+ (EC 2.1.1.182; RXN-11633)
   enzyme: dimethyladenosine 16S ribosomal RNA transferase, encoded by ksgA (BSU00420)
- S-adenosyl-L-methionine + a uracil1498 in 16S rRNA <=> S-adenosyl-L-homocysteine + an N3-methyluracil1498 in 16S rRNA + H+ (EC 2.1.1.193; RXN-11598)
   enzyme: methylase of U1498 in 16S rRNA, encoded by rsmE (BSU25440)
- a 5-(aminomethyl)-2-thiouridine34 in tRNA + S-adenosyl-L-methionine <=> S-adenosyl-L-homocysteine + a 5-[(methylamino)methyl]-2-thiouridine34 in tRNA + 2 H+ (EC 2.1.1.61; RXN0-5144)
   enzyme: tRNA (5-methylaminomethyl-2-thiouridylate) methyltransferase, encoded by trmU (BSU27500)
- 5,10-methylenetetrahydrofolate + a uracil54 in tRNA + FADH2 <=> tetrahydrofolate + a 5-methyluracil54 in tRNA + FAD + H+ (EC 2.1.1.74; 2.1.1.74-RXN)
   enzyme: tRNA:m5U-54 methyltransferase, encoded by trmFO (BSU16130); evidence: experimental, PMID 16027442, 21561081
- 10-formyl-tetrahydrofolate + an L-methionyl-[initiator tRNAMet] <=> tetrahydrofolate + an N-formyl-L-methionyl-[initiator tRNAmet] (EC 2.1.2.9; METHIONYL-TRNA-FORMYLTRANSFERASE-RXN)
   enzyme: methionyl-tRNA formyltransferase, encoded by fmt (BSU15730)
- a guanine46 in tRNA + S-adenosyl-L-methionine <=> an N7-methylguanine46 in tRNA + S-adenosyl-L-homocysteine (EC 2.1.1.33; TRNA-GUANINE-N7--METHYLTRANSFERASE-RXN)
   enzyme: tRNA (guanine-N(7)-)-methyltransferase, encoded by trmB (BSU29900)
- an adenine22 in tRNA + S-adenosyl-L-methionine => N1-methyladenine22 in tRNA + S-adenosyl-L-homocysteine + H+ (EC 2.1.1.217; RXN-12472)
   enzyme: tRNA (adenine22-N1)-methyltransferase, encoded by trmK (BSU25180); evidence: experimental, PMID 18420655
- a guanine37 in tRNA + S-adenosyl-L-methionine <=> an N1-methylguanine37 in tRNA + S-adenosyl-L-homocysteine + H+ (EC 2.1.1.228; RXN-12458)
   enzyme: tRNA(m1G37)methyltransferase, encoded by trmD (BSU16030)
- a cytosine in DNA + S-adenosyl-L-methionine <=> a 5-methylcytosine in DNA + S-adenosyl-L-homocysteine + H+ (EC 2.1.1.37; DNA-CYTOSINE-5--METHYLTRANSFERASE-RXN)
   enzyme: putative SP-beta prophage DNA (cytosine-5-)-methyltransferase, encoded by mtbP (BSU20250)
- a [protein]-L-cysteine + an O6-methylguanine in DNA <=> a [protein]-S-methyl-L-cysteine + a guanine in DNA (EC 2.1.1.63; 2.1.1.63-RXN)
   enzyme: DNA repair protein; 6-O-methylguanine-DNA methyltransferase, encoded by radA (BSU00870)
   enzyme: methylphosphotriester-DNA alkyltransferase and transcriptional regulator (AraC/XylS family), encoded by adaA (BSU01810)
   enzyme: O6-alkylguanine DNA alkyltransferase, encoded by ogt (BSU13540)
   enzyme: O6-methylguanine-DNA methyltransferase, encoded by adaB (BSU01820)
- a [protein]-α-L-glutamate + S-adenosyl-L-methionine => S-adenosyl-L-homocysteine + a [protein]-L-glutamate-O5-methyl-ester (EC 2.1.1.80; CHER-RXN)
   enzyme: methyl-accepting chemotaxis proteins (MCPs) methyltransferase, encoded by cheR (BSU22720)
